Anthocyanidins (cpd22375) in ModelSEED biochemistry

formula C15H2OR9, charge 1; SMILES *c1cc2c(*)c(*)c(*)cc2[o+]c1-c1c(*)c(*)c(*)c(*)c1*

MetaCyc Anthocyanidins

Formed in:
- Flavan-3-ols + 2 NAD-P-OR-NOP <=> H+ + Anthocyanidins + 2 NADH-P-OR-NOP (rxn17224, EC 1.3.1.77)
Consumed in:
- Anthocyanidins + UDP-GLUCOSE <=> UDP + H+ + ANTHOCYANIDIN-3-O-D-GLUCOSIDE (rxn17500, EC 2.4.1.115)
- 3 H+ + Anthocyanidins <=> CPD-10414 (rxn21053)